N6-[(2Z)-unsaturated long-chain fatty acyl]-N6-hydroxy-L-lysine (cpd48837) in ModelSEED biochemistry

formula C19H35N2O4R, charge 0; SMILES *CCCCCCCCCC/C=C\C(=O)N(O)CCCC[C@H]([NH3+])C(=O)[O-]

MetaCyc N-Acylated-N-Hydroxy-Lysine

Formed in:
- N6-Hydroxy-L-lysine + a (2Z)-unsaturated long-chain fatty acyl-[acp] <=> ACP + N6-[(2Z)-unsaturated long-chain fatty acyl]-N6-hydroxy-L-lysine (rxn57599)
Consumed in:
- ATP + a holo-[MbtE peptidyl-carrier protein] + N6-[(2Z)-unsaturated long-chain fatty acyl]-N6-hydroxy-L-lysine <=> PPi + AMP (rxn58288)